Pathway figure: Biological activity of lycopene metabolites: implications for cancer prevention
Paper: Biological activity of lycopene metabolites: implications for cancer prevention. Jonathan R Mein, et al. Nutr Rev. 2008 Dec;66(12):667-683. PMC6824483, Figure 2

Caption: Adapted from Merntiz et al. (2007).
